MNXR200523: reaction in the MetaNetX namespace

Reaction: alpha-D-glucose 1,6-bisphosphate (MNXM1102141) + beta-D-fructose 6-phosphate (MNXM1107898) = D-glucose 6-phosphate (MNXM1364111) + beta-D-fructose 1,6-bisphosphate (MNXM1364229)
Mass and charge balanced.
Compounds:
- alpha-D-glucose 1,6-bisphosphate (MNXM1102141; chebi:58392), C6H10O12P2, charge -4, SMILES O=P([O-])([O-])OC[C@H]1O[C@H](OP(=O)([O-])[O-])[C@H](O)[C@@H](O)[C@@H]1O
- beta-D-fructose 6-phosphate (MNXM1107898; chebi:57634), C6H11O9P, charge -2, SMILES O=P([O-])([O-])OC[C@H]1O[C@](O)(CO)[C@@H](O)[C@@H]1O
- D-glucose 6-phosphate (MNXM1364111; chebi:61548), C6H11O9P, charge -2, SMILES O=P([O-])([O-])OC[C@H]1OC(O)[C@H](O)[C@@H](O)[C@@H]1O
- beta-D-fructose 1,6-bisphosphate (MNXM1364229; chebi:32966), C6H10O12P2, charge -4, SMILES O=P([O-])([O-])OC[C@H]1O[C@](O)(COP(=O)([O-])[O-])[C@@H](O)[C@@H]1O
EC numbers: 2.7.1.M33

The same reaction in each source database:
- MetaCyc RXN-24072: beta-D-fructofuranose 1,6-bisphosphate + D-glucopyranose 6-phosphate <=> beta-D-fructofuranose 6-phosphate + alpha-D-glucose 1,6-bisphosphate
